BioModels BIOMD0000000161: Eungdamrong2007_Ras_Activation

Organism: cellular organisms
Publication: PMID 17098795
Annotated as: GO:0007265, GO:0007173, KEGG hsa04010

The model reproduces the time profiles of Golgi Ras-GTP and plasma membrane Ras-GTP, subjected to a palmitoylation rate of 0.00015849 second inverse. This is depicted in Fig 5a and 5b for various palmitolylation rates, however the value used in this model is not present in the figure in the paper but corresponds to Fig S2 of the supplement. Model successfully reproduced using MathSBML. Please note that the units of volumetric species in this model are molecules/micrometer cubed, to convert this to microMolar as given in the paper, multiply the simulation result by 1/602.

Compartments: EC (size 1) GO:0005576; cyt (size 0.976) GO:0005829; er (size 0.012) GO:0005783; Golgi (size 0.012) GO:0005794; PM (size 0.6) GO:0005886; erMembrane (size 0.0456) GO:0005789; GM (size 0.048) GO:0000139

Species
- RasGTP_Golgi_GM [GM]: initial 0; UniProt P62070 RRAS2
- EGF_EC [EC]: initial 4.02136; fixed
- CAPRI_cyt [cyt]: initial 30.1
- serca [erMembrane]: initial 45
- PIP_PM [PM]: initial 2857; CHEBI:17526; KEGG C01277
- PI_PM [PM]: initial 142857; CHEBI:16749; KEGG C01194
- Shc_PM [PM]: initial 186; UniProt P98077 SHC2
- CaCAPRI_PM_PM [PM]: initial 0; CHEBI:29108; KEGG C00076
- RactCa [erMembrane]: initial 2.264
- Shc_star_PM [PM]: initial 0; UniProt P98077 SHC2
- EGFR_PM [PM]: initial 21; UniProt P00533 EGFR
- PLC_act_PM [PM]: initial 0
- RasGTP_pal_cyt [cyt]: initial 0; UniProt P62070 RRAS2
- PLC_PM [PM]: initial 100
- PIP2_PM [PM]: initial 1072; CHEBI:18348; KEGG C04637
- Activated_EGFR_PM [PM]: initial 0; UniProt P00533 EGFR
- Ca [cyt]: initial 0; CHEBI:29108; KEGG C00076
- Ract [erMembrane]: initial 9.056
- Rinh [erMembrane]: initial 7.7825
- RinhCa [erMembrane]: initial 3.5375; CHEBI:29108; KEGG C00076
- IP3 [cyt]: initial 0; CHEBI:16595; KEGG C01245
- RasGDP_Golgi_GM [GM]: initial 50; UniProt P62070 RRAS2
- Ca_RasGRP_GM_GM [GM]: initial 0; CHEBI:29108; UniProt O95267 RASGRP1; KEGG C00076
- DAG_GM_GM [GM]: initial 0; CHEBI:18035; KEGG C00165
- RasGRP_DAG_GM [GM]: initial 0; UniProt O95267 RASGRP1
- CaCAPRI_cyt [cyt]: initial 0; CHEBI:29108; KEGG C00076
- DAG_PM [PM]: initial 2000; CHEBI:18035; KEGG C00165
- RasGTP_depal_cyt [cyt]: initial 0; UniProt P62070 RRAS2
- RasGDP_depal_cyt [cyt]: initial 0; UniProt P62070 RRAS2
- RasGDP_pal_cyt [cyt]: initial 0; UniProt P62070 RRAS2
- Ca_PLCe_cyt [cyt]: initial 0; CHEBI:29108; KEGG C00076
- Ras_CaPLCe_GM [GM]: initial 0; CHEBI:29108; UniProt P62070 RRAS2; KEGG C00076
- PIP2_GM_GM [GM]: initial 250; fixed; CHEBI:18348; KEGG C04637
- ER_erMembrane [erMembrane]: initial 2; fixed
- Ca_ER [er]: initial 120400; CHEBI:29108; KEGG C00076
- Sos_cyt [cyt]: initial 81.27; UniProt Q07889 SOS1
- Grb2_cyt [cyt]: initial 502.67; UniProt P62993 GRB2
- PLCe_cyt [cyt]: initial 12.04
- buffer_cyt [cyt]: initial 120.4
- ca_buffer_cyt [cyt]: initial 0
- SosGrb2_cyt [cyt]: initial 99.33; UniProt P62993 GRB2; UniProt Q07889 SOS1
- SGS_PM [PM]: initial 0
- RasGTP_PM [PM]: initial 0; UniProt P62070 RRAS2
- RasGDP_PM [PM]: initial 400; UniProt P62070 RRAS2
- RasGRP_cyt [cyt]: initial 30.1; UniProt O95267 RASGRP1
- CaRasGRP1_cyt [cyt]: initial 0; CHEBI:29108; UniProt O95267 RASGRP1; KEGG C00076

Reactions
1. PIP2 synthesis: PIP_PM [PM] <=> PIP2_PM [PM]
   rate = (Rate_PIP2Synbasal_PIP2_synthesis + Rate_PIP2SynStim_PIP2_synthesis) * PIP_PM * PM
   with I = 0 dimensionless ampere metre^-2
   GO:0016308
2. Shc phosphorylation: Shc_PM [PM] <=> Shc_star_PM [PM]
   modifier: Activated_EGFR_PM [PM] (raises the rate)
   rate = Vmax_Shc_phosphorylation * Shc_PM * 1 / (Km + Shc_PM) * PM
   with I = 0 dimensionless ampere metre^-2, Km = 1032 1e+12*dimensionless item metre^-2
   GO:0006468
3. Ca bind CAPRI: Ca [cyt] + CAPRI_cyt [cyt] <=> CaCAPRI_cyt [cyt]
   rate = (Kf * 0.00166113 * Ca * 0.00166113 * CAPRI_cyt + -Kr * 0.00166113 * CaCAPRI_cyt) * cyt * 1 * 1 / KMOLE
   with Kf = 0.1 1000*dimensionless metre^3 mole^-1 second^-1, Kr = 0.5 second^-1
   GO:0005509
4. IP3 degradation: IP3 [cyt] => (nothing)
   rate = kIP3deg * (0.00166113 * IP3 + -IP3_basal) * cyt * 1 * 1 / KMOLE
   with kIP3deg = 0.5 second^-1, IP3_basal = 0 0.001*dimensionless metre^-3 mole
5. RasGTP depal translocate: RasGTP_depal_cyt [cyt] <=> RasGTP_Golgi_GM [GM]
   rate = (Kf * 0.00166113 * RasGTP_depal_cyt + -Kr * RasGTP_Golgi_GM) * GM
   with I = 0 dimensionless ampere metre^-2, Kf = 120 1e+15*dimensionless item metre mole^-1 second^-1, Kr = 0.01 second^-1
   GO:0006886
6. ca bind rasGRP: Ca [cyt] + RasGRP_cyt [cyt] <=> CaRasGRP1_cyt [cyt]
   rate = (Kf * 0.00166113 * Ca * 0.00166113 * RasGRP_cyt + -Kr * 0.00166113 * CaRasGRP1_cyt) * cyt * 1 * 1 / KMOLE
   with Kf = 0.1 1000*dimensionless metre^3 mole^-1 second^-1, Kr = 0.5 second^-1
   GO:0005509
7. RasGRP_DAG GEF: RasGDP_Golgi_GM [GM] <=> RasGTP_Golgi_GM [GM]
   modifier: RasGRP_DAG_GM [GM] (raises the rate)
   rate = Vmax_RasGRP_DAG_GEF * RasGDP_Golgi_GM * 1 / (Km + RasGDP_Golgi_GM) * GM
   with I = 0 dimensionless ampere metre^-2, Km = 600 1e+12*dimensionless item metre^-2
   GO:0005085
8. rasGTP pal translocation: RasGTP_pal_cyt [cyt] <=> RasGTP_PM [PM]
   rate = (Kf * 0.00166113 * RasGTP_pal_cyt + -Kr * RasGTP_PM) * PM
   with I = 0 dimensionless ampere metre^-2, Kf = 120 1e+15*dimensionless item metre mole^-1 second^-1, Kr = 0.01 second^-1
   GO:0006886
9. PLCg dephos: PLC_act_PM [PM] <=> PLC_PM [PM]
   rate = (Kf * PLC_act_PM + -Kr * PLC_PM) * PM
   with I = 0 dimensionless ampere metre^-2, Kf = 0.2 second^-1, Kr = 0 second^-1
   GO:0010519
10. basal GAP: RasGTP_PM [PM] <=> RasGDP_PM [PM]
   rate = (Kf * RasGTP_PM + -Kr * RasGDP_PM) * PM
   with I = 0 dimensionless ampere metre^-2, Kf = 0.0001 second^-1, Kr = 0 second^-1
   GO:0005099
11. CAPRI translocation: CaCAPRI_cyt [cyt] <=> CaCAPRI_PM_PM [PM]
   rate = (Kf * 0.00166113 * CaCAPRI_cyt + -Kr * CaCAPRI_PM_PM) * PM
   with I = 0 dimensionless ampere metre^-2, Kf = 120 1e+15*dimensionless item metre mole^-1 second^-1, Kr = 0.1 second^-1
   GO:0006886
12. reaction5: DAG_GM_GM [GM] + RasGRP_cyt [cyt] <=> RasGRP_DAG_GM [GM]
   rate = (Kf * DAG_GM_GM * 0.00166113 * RasGRP_cyt + -Kr * RasGRP_DAG_GM) * GM
   with I = 0 dimensionless ampere metre^-2, Kf = 0.5 1000*dimensionless metre^3 mole^-1 second^-1, Kr = 0.1 second^-1
   GO:0019992
13. RasGDP pal: RasGDP_Golgi_GM [GM] <=> RasGDP_pal_cyt [cyt]
   rate = (Kf * RasGDP_Golgi_GM + -Kr * 0.00166113 * RasGDP_pal_cyt) * GM
   with I = 0 dimensionless ampere metre^-2, Kf = 0.015 second^-1, Kr = 1e-05 1e+15*dimensionless item metre mole^-1 second^-1
   GO:0006886
14. CAPRI GAP: RasGTP_PM [PM] <=> RasGDP_PM [PM]
   modifier: CaCAPRI_PM_PM [PM] (raises the rate)
   rate = Vmax_CAPRI_GAP * RasGTP_PM * 1 / (Km + RasGTP_PM) * PM
   with I = 0 dimensionless ampere metre^-2, Km = 1200 1e+12*dimensionless item metre^-2
   GO:0003924
15. RasGDPpal translocation: RasGDP_pal_cyt [cyt] <=> RasGDP_PM [PM]
   rate = (Kf * 0.00166113 * RasGDP_pal_cyt + -Kr * RasGDP_PM) * PM
   with I = 0 dimensionless ampere metre^-2, Kf = 120 1e+15*dimensionless item metre mole^-1 second^-1, Kr = 0.01 second^-1
   GO:0006886
16. sos grb2 binding: Sos_cyt [cyt] + Grb2_cyt [cyt] <=> SosGrb2_cyt [cyt]
   rate = (Kf * 0.00166113 * Sos_cyt * 0.00166113 * Grb2_cyt + -Kr * 0.00166113 * SosGrb2_cyt) * cyt * 1 * 1 / KMOLE
   with Kf = 0.025 1000*dimensionless metre^3 mole^-1 second^-1, Kr = 0.0168 second^-1
   GO:0005515
17. RasGDP depal translocate: RasGDP_depal_cyt [cyt] <=> RasGDP_Golgi_GM [GM]
   rate = (Kf * 0.00166113 * RasGDP_depal_cyt + -Kr * RasGDP_Golgi_GM) * GM
   with I = 0 dimensionless ampere metre^-2, Kf = 120 1e+15*dimensionless item metre mole^-1 second^-1, Kr = 0.01 second^-1
   GO:0006886
18. Ras GTP palm1: RasGTP_Golgi_GM [GM] <=> RasGTP_pal_cyt [cyt]
   rate = (Kf * RasGTP_Golgi_GM + -Kr * 0.00166113 * RasGTP_pal_cyt) * GM
   with I = 0 dimensionless ampere metre^-2, Kf = 0.000158489 second^-1, Kr = 1e-05 1e+15*dimensionless item metre mole^-1 second^-1
   GO:0006886
19. RasPal basal GAP: RasGTP_pal_cyt [cyt] <=> RasGDP_pal_cyt [cyt]
   rate = (Kf * 0.00166113 * RasGTP_pal_cyt + -Kr * 0.00166113 * RasGDP_pal_cyt) * cyt * 1 * 1 / KMOLE
   with Kf = 0.0001 second^-1, Kr = 0 second^-1
   GO:0003924
20. basal cyt depal GEF: RasGTP_depal_cyt [cyt] <=> RasGDP_depal_cyt [cyt]
   rate = (Kf * 0.00166113 * RasGTP_depal_cyt + -Kr * 0.00166113 * RasGDP_depal_cyt) * cyt * 1 * 1 / KMOLE
   with Kf = 0.0001 second^-1, Kr = 0 second^-1
   GO:0003924
21. caPLCe gen DAG: PIP2_GM_GM [GM] <=> DAG_GM_GM [GM] + IP3 [cyt]
   modifier: Ras_CaPLCe_GM [GM] (raises the rate)
   rate = kact * PIP2_GM_GM * Ras_CaPLCe_GM * GM
   with I = 0 dimensionless ampere metre^-2, kact = 1.18 1e-12*dimensionless item^-1 metre^2 second^-1
   GO:0006651, GO:0004435
22. CaRasGRP act RasGM: RasGDP_Golgi_GM [GM] <=> RasGTP_Golgi_GM [GM]
   modifier: Ca_RasGRP_GM_GM [GM] (raises the rate)
   rate = Vmax_CaRasGRP_act_RasGM * RasGDP_Golgi_GM * 1 / (Km + RasGDP_Golgi_GM) * GM
   with I = 0 dimensionless ampere metre^-2, Km = 1200 1e+12*dimensionless item metre^-2
   GO:0005085
23. PIP2 hydrolysis: PIP2_PM [PM] <=> DAG_PM [PM] + IP3 [cyt]
   modifier: PLC_act_PM [PM] (raises the rate)
   rate = k_PIP2hyd * PIP2_PM * PLC_act_PM * PM
   with I = 0 dimensionless ampere metre^-2, k_PIP2hyd = 1.188 1e-12*dimensionless item^-1 metre^2 second^-1
   GO:0004435
24. Sos activation: SosGrb2_cyt [cyt] + Shc_star_PM [PM] <=> SGS_PM [PM]
   rate = (Kf * 0.00166113 * SosGrb2_cyt * Shc_star_PM + -Kr * SGS_PM) * PM
   with I = 0 dimensionless ampere metre^-2, Kf = 90 1000*dimensionless metre^3 mole^-1 second^-1, Kr = 0.1 second^-1
   GO:0005515
25. PIP synthesis: PI_PM [PM] <=> PIP_PM [PM]
   rate = (Ratebasal_PIPsyn_PIP_synthesis + Ratestim_PIPsyn_PIP_synthesis) * PI_PM * PM
   with I = 0 dimensionless ampere metre^-2
   GO:0004430
26. EGF_internalization: Activated_EGFR_PM [PM] => (nothing)
   rate = Kf * Activated_EGFR_PM * PM
   with I = 0 dimensionless ampere metre^-2, Kf = 0.002 second^-1, Kr = 0 1e+12*dimensionless item metre^-2 second^-1
   GO:0007176
27. calcium buffer: buffer_cyt [cyt] + Ca [cyt] <=> ca_buffer_cyt [cyt]
   rate = (Kf * 0.00166113 * buffer_cyt * 0.00166113 * Ca + -Kr * 0.00166113 * ca_buffer_cyt) * cyt * 1 * 1 / KMOLE
   with Kf = 50 1000*dimensionless metre^3 mole^-1 second^-1, Kr = 10 second^-1
28. RasGM basal GAP: RasGTP_Golgi_GM [GM] <=> RasGDP_Golgi_GM [GM]
   rate = Vmax * RasGTP_Golgi_GM * 1 / (Km + RasGTP_Golgi_GM) * GM
   with I = 0 dimensionless ampere metre^-2, Km = 600 1e+12*dimensionless item metre^-2, Vmax = 1 1e+12*dimensionless item metre^-2 second^-1
   GO:0003924
29. reaction0: Shc_star_PM [PM] <=> Shc_PM [PM]
   rate = (Kf * Shc_star_PM + -Kr * Shc_PM) * PM
   with I = 0 dimensionless ampere metre^-2, Kf = 0.5 second^-1, Kr = 0 second^-1
30. EGFR_binding: EGF_EC [EC] + EGFR_PM [PM] <=> Activated_EGFR_PM [PM]
   rate = (Kf * 0.00166113 * EGF_EC * EGFR_PM + -Kr * Activated_EGFR_PM) * PM
   with I = 0 dimensionless ampere metre^-2, Kf = 1 1000*dimensionless metre^3 mole^-1 second^-1, Kr = 0.01 second^-1
   GO:0045741
31. ca act PLCe: Ca [cyt] + PLCe_cyt [cyt] <=> Ca_PLCe_cyt [cyt]
   rate = (Kf * 0.00166113 * Ca * 0.00166113 * PLCe_cyt + -Kr * 0.00166113 * Ca_PLCe_cyt) * cyt * 1 * 1 / KMOLE
   with Kf = 3 1000*dimensionless metre^3 mole^-1 second^-1, Kr = 1 second^-1
   GO:0005509
32. ras_act_PLCe: RasGTP_Golgi_GM [GM] + Ca_PLCe_cyt [cyt] <=> Ras_CaPLCe_GM [GM]
   rate = (Kf * RasGTP_Golgi_GM * 0.00166113 * Ca_PLCe_cyt + -Kr * Ras_CaPLCe_GM) * GM
   with I = 0 dimensionless ampere metre^-2, Kf = 15 1000*dimensionless metre^3 mole^-1 second^-1, Kr = 1 second^-1
33. RasGDP depal2: RasGDP_PM [PM] <=> RasGDP_depal_cyt [cyt]
   rate = (Kf * RasGDP_PM + -Kr * 0.00166113 * RasGDP_depal_cyt) * PM
   with I = 0 dimensionless ampere metre^-2, Kf = 0.0001 second^-1, Kr = 0 1e+15*dimensionless item metre mole^-1 second^-1
   GO:0006886
34. CaRasGRP translocation: CaRasGRP1_cyt [cyt] <=> Ca_RasGRP_GM_GM [GM]
   rate = (Kf * 0.00166113 * CaRasGRP1_cyt + -Kr * Ca_RasGRP_GM_GM) * GM
   with I = 0 dimensionless ampere metre^-2, Kf = 10 1e+15*dimensionless item metre mole^-1 second^-1, Kr = 5 second^-1
   GO:0006886
35. reaction2: Rinh [erMembrane] + Ca [cyt] <=> RinhCa [erMembrane]
   rate = (Kon_reaction2 * Rinh * 0.00166113 * Ca + -Koff_reaction2 * RinhCa) * erMembrane
   with I = 0 dimensionless ampere metre^-2
   GO:0005509
36. EGF act PLCgamma: PLC_PM [PM] <=> PLC_act_PM [PM]
   modifier: Activated_EGFR_PM [PM] (raises the rate)
   rate = Vmax_EGF_act_PLCgamma * PLC_PM * 1 / (Km + PLC_PM) * PM
   with I = 0 dimensionless ampere metre^-2, Km = 410 1e+12*dimensionless item metre^-2
37. Ca_binds_IP3R: Ract [erMembrane] + Ca [cyt] <=> RactCa [erMembrane]
   rate = (Ract * Kf * 0.00166113 * Ca + -Kr_Ca_binds_IP3R * RactCa) * erMembrane
   with I = 0 dimensionless ampere metre^-2, Kf = 1000 1000*dimensionless metre^3 mole^-1 second^-1
   GO:0005509
38. reaction7: DAG_GM_GM [GM] => (nothing)
   rate = Kf * DAG_GM_GM * GM
   with I = 0 dimensionless ampere metre^-2, Kf = 0.25 second^-1, Kr = 0 1e+12*dimensionless item metre^-2 second^-1
   GO:0046340
39. Sos act RasPM: RasGDP_PM [PM] <=> RasGTP_PM [PM]
   modifier: SGS_PM [PM] (raises the rate)
   rate = Vmax_Sos_act_RasPM * RasGDP_PM * 1 / (Km + RasGDP_PM) * PM
   with I = 0 dimensionless ampere metre^-2, Km = 600 1e+12*dimensionless item metre^-2
   GO:0003924
40. flux1: Ca [cyt] <=> Ca_ER [er]
   modifiers: ER_erMembrane [erMembrane] (raises the rate), serca [erMembrane] (raises the rate)
   rate = ER_erMembrane * serca * vP * 0.00166113 * Ca * 0.00166113 * Ca * 1 / (kP * kP + 0.00166113 * Ca * 0.00166113 * Ca) * erMembrane * 1 * 1 / KMOLE
   with I = 0 dimensionless ampere metre^-2, vP = 0.0664 1e-33*dimensionless item^-2 metre^2 mole second^-1, kP = 0.27
   GO:0006816
41. flux0: Ca [cyt] <=> Ca_ER [er]
   modifiers: ER_erMembrane [erMembrane], RactCa [erMembrane], Ract [erMembrane], IP3 [cyt], Rinh [erMembrane], RinhCa [erMembrane]
   rate = (-0.25 * ER_erMembrane * (RactCa + Ract) * (0.00166113 * Ca_ER + -0.00166113 * Ca) * (0.00166113 * IP3 * RactCa * Rinh * 1 / (0.00166113 * IP3 + dI) * 1 / (RactCa + Ract) * 1 / (RinhCa + Rinh))^3 * singleChanFlux) * erMembrane * 1 * 1 / KMOLE
   with I = 0 dimensionless ampere metre^-2, dI = 0.8 0.001*dimensionless metre^-3 mole, singleChanFlux = 4.69 1e-30*dimensionless item^-2 metre^5 second^-1
   GO:0006816
42. flux2: Ca [cyt] <=> Ca_ER [er]
   modifier: ER_erMembrane [erMembrane]
   rate = (-ER_erMembrane * (0.00166113 * Ca_ER + -0.00166113 * Ca) * vL) * erMembrane * 1 * 1 / KMOLE
   with I = 0 dimensionless ampere metre^-2, vL = 3.16e-05 1e-18*dimensionless item^-1 metre^3 second^-1
   GO:0006816
43. Ras PM depal1: RasGTP_PM [PM] <=> RasGTP_depal_cyt [cyt]
   rate = (Kf * RasGTP_PM + -Kr * 0.00166113 * RasGTP_depal_cyt) * PM
   with I = 0 dimensionless ampere metre^-2, Kf = 0.0001 second^-1, Kr = 0 1e+15*dimensionless item metre mole^-1 second^-1
   GO:0006886

Rules and equations
- Rate_PIP2Synbasal_PIP2_synthesis = {0.581 * kBasalSynPIP2_PIP2_synthesis * (-1 + exp((PIP2_basal_PIP2_synthesis + -PIP2_PM) * 1 / PIP2_basal_PIP2_synthesis)) if PIP2_PM < PIP2_basal_PIP2_synthesis; otherwise 0}
- Rate_PIP2SynStim_PIP2_synthesis = {kStimSynPIP2_PIP2_synthesis * exp(-(time + -tauPIP2syn_PIP2_synthesis) * 1 / PIP2syndecay_PIP2_synthesis) if time > tauPIP2syn_PIP2_synthesis; otherwise 0}
- Vmax_Shc_phosphorylation = 0.2 * Activated_EGFR_PM
- Vmax_RasGRP_DAG_GEF = 0.05 * RasGRP_DAG_GM
- Vmax_CAPRI_GAP = 10 * CaCAPRI_PM_PM
- Vmax_CaRasGRP_act_RasGM = 0.01 * Ca_RasGRP_GM_GM
- Ratebasal_PIPsyn_PIP_synthesis = {0.581 * kBasalSynPIP_PIP_synthesis * (-1 + exp((PIP_basal_PIP_synthesis + -PIP_PM) * 1 / PIP_basal_PIP_synthesis)) if PIP_PM < PIP_basal_PIP_synthesis; otherwise 0}
- Ratestim_PIPsyn_PIP_synthesis = {kStimSynPIP_PIP_synthesis * exp(-(time + -tauPIPsyn_PIP_synthesis) * 1 / PIPsyndecay_PIP_synthesis) if time > tauPIPsyn_PIP_synthesis; otherwise 0}
- Koff_reaction2 = dinh_reaction2 * Kon_reaction2
- Vmax_EGF_act_PLCgamma = 0.3 * Activated_EGFR_PM
- Kr_Ca_binds_IP3R = 1000 * dact_Ca_binds_IP3R
- Vmax_Sos_act_RasPM = 0.02 * SGS_PM

Parameters
KMOLE = 0.00166113 1e-21*dimensionless item^-1 mole; kStimSynPIP2_PIP2_synthesis = 0.01 second^-1; tauPIP2syn_PIP2_synthesis = 0.05 second; PIP2syndecay_PIP2_synthesis = 10 second; PIP2_basal_PIP2_synthesis = 1072 1e+12*dimensionless item metre^-2; kBasalSynPIP2_PIP2_synthesis = 0.045 second^-1; PIP_basal_PIP_synthesis = 2857 1e+12*dimensionless item metre^-2; kBasalSynPIP_PIP_synthesis = 0.0015 second^-1; kStimSynPIP_PIP_synthesis = 0.01 second^-1; tauPIPsyn_PIP_synthesis = 0.05 second; PIPsyndecay_PIP_synthesis = 10 second; Kon_reaction2 = 2.1 1000*dimensionless metre^3 mole^-1 second^-1
dinh_reaction2 = 0.11 0.001*dimensionless metre^-3 mole; dact_Ca_binds_IP3R = 0.2 second^-1